PIGY: pathway-derived functional interactions
Reactome functional interaction network. Organism: Homo sapiens.

- PIGY is functionally linked, without direction, to [same complex] DPM2, PIGA, PIGC, PIGH, PIGP, PIGQ.